ERK1/2 and p38 MAPK-CREB-mediated GM-CSF secretion
Roles of Cyclic AMP Response Element Binding Activation in the ERK1/2 and p38 MAPK Signalling Pathway in Central Nervous System, Cardiovascular System, Osteoclast Differentiation and Mucin and Cytokine Production. Yasuhiko Koga, et al. Int J Mol Sci. 2019 Mar;20(6):1346. PMC6470985, F4

ERK1/2 and p38 MAPK-CREB-mediated GM-CSF secretion. IL-1α, PAF, LPS and TNF-α induce p38 MAPK and CREB phosphorylation. Remarkably, TNF-α induced p38 MAPK activation has a positive feedback loop mediated by endothelin-1 and facilitates both p38 MAPK and ERK1/2 activation following GM-CSF secretion and mRNA stabilization.

Candidate Homo sapiens genes, from OCR of the figure and alias matching: IL1A, PCLAF, TNF, IRF6, MAP2K3, MAP2K1, MAP2K6, MAPK3, MAPK1, CREB1, CREB3, CREB5, CREB3L1, CREB3L2, CREB3L3, CREB3L4, CREM, ATF1, ATF2, CSF2
